Rheb: innate immunity interactions
Curated in InnateDB. Organism: Mus musculus.

Eed interacts with Rheb (physical association). coimmunoprecipitation, stem cell, embryo, PMID 24457600; affinity chromatography technology, PMID 24457600
RPTOR interacts with Rheb (physical association). anti tag coimmunoprecipitation, kidney cell line, PMID 16631613; affinity chromatography technology, PMID 16631613
Rheb interacts with Bnip3 (physical association). coimmunoprecipitation, liver, PMID 17928295; affinity chromatography technology, PMID 17928295
Rheb interacts with Mir155 (transcriptional regulation; Mir155 rna, Rheb dna). fluorescence technology, macrophage, ascites, PMID 24130493